Organism: Homo sapiens
Source: HGNC, mainclass

Members (13):
1. ACTB, ACTL6A, ACTL6B, BICRA, BICRAL, BRD9, SMARCA2, SMARCA4, SMARCC1, SMARCD1, SMARCD2, SMARCD3, SS18

Category: GBAF complex subunits